mepiquat
Rattus norvegicus, Comparative Toxicogenomics Database, MeSH C049449

Interactions in context:
- Doxepin inhibits the reaction [SLC22A2 protein results in increased uptake of mepiquat] (PMID 33639197)
- SLC22A2 protein results in increased uptake of mepiquat (PMID 33639197)
- Verapamil inhibits the reaction [SLC22A2 protein results in increased uptake of mepiquat] (PMID 33639197)
